Organism: Homo sapiens
Source: CollecTRI2
Regulator class: candidate transcription cofactor
Content: signed links from curated resources and from text mining of abstracts (ExTRI2); counts in brackets are statements of an increase or a decrease

Activated targets (2):
- ATR (ATR checkpoint kinase): ExTRI2 (2 up, 0 down); PMID 21659603
- CHEK1 (checkpoint kinase 1): ExTRI2; PMID 21659603

Regulator: RHNO1 (RAD9-HUS1-RAD1 interacting nuclear orphan 1)
